Pathway: protoheme biosynthesis
Organism: Photorhabdus laumondii subsp. laumondii (strain DSM 15139 / CIP 105565 / TT01) (Photorhabdus luminescens subsp. laumondii)

Class: Porphyrin-containing compound metabolism

Sub-pathway: protoheme from protoporphyrin-IX
Step 1 of 1: Ferrochelatase, gene hemH (plu3835), UniProt Q7N0P6, EC 4.98.1.1
  heme b + 2 H(+) = protoporphyrin IX + Fe(2+) [RHEA:22584]
  Location: Cytoplasm
  Function: Catalyzes the ferrous insertion into protoporphyrin IX.
  Evidence for the pathway: by sequence model
